# T-box(Thr) regulon

Organism: Clostridium bolteae ATCC BAA-613
Source: RegPrecise 3
Regulator type: RNA regulatory element
Size: 1 genes in 1 operons
Method: comparative genomics reconstruction; positions are relative to the first gene's start codon

Regulated operons:
- thrZ. Element: AGCAAAGGCATTGAG... at -234 (score 60.9). Genes: thrZ (CLOBOL_01887): Threonyl-tRNA synthetase (EC 6.1.1.3).

Biological process: Amino acid metabolism
Effector: Thr-tRNA
Regulator family: RF00230
Regulog: T-box(Thr) - Clostridiaceae
